N6-[(2E)-4-Hydroxy-3-methylbut-2-en-1-yl]-2-(methylsulfanyl)adenine in tRNA
KEGG compound C22324
Also called: ms2io6A in tRNA

Properties
  Formula: C16H24N5O8PS(C5H8O6PR)n(C5H8O6PR)n

Reactions
  2-Methylthio-N6-dimethylallyladenine in tRNA + Reduced acceptor + Oxygen <=> N6-[(2E)-4-Hydroxy-3-methylbut-2-en-1-yl]-2-(methylsulfanyl)adenine in tRNA + Acceptor + H2O (R12676, EC 1.14.99.69)

Comment
  Generic compound in reaction hierarchy

Cross-references
  PubChem: 497619684
